(4E)-1-(3,3-dimethyloxiran-2-yl)-3-hydroxy-3-methylhex-4-en-6-yl-quinolinone B (cpd46719) in ModelSEED biochemistry

formula C27H33NO7, charge 0, mass 483.56; SMILES COc1ccc([C@@]2(O)c3c(ccc(/C=C/C(C)(O)CCC4OC4(C)C)c3O)NC(=O)[C@@H]2OC)cc1; InChIKey OKZFFGYDLFOKMX-RPJCIHFCSA-N

Synonyms: (3R,4R)-6-[(1E)-5-(3,3-dimethyloxiran-2-yl)-3,3-dimethylpent-1-en-1-yl]-4,5-dihydroxy-3-methoxy-4-(4-methoxyphenyl)-1,3-dihydroquinolin-2-one

MetaCyc CPD-25942

Formed in:
- NADPH + O2 + H+ + (2E)-4,8-dimethyl-4-hydroxynona-2,7-dienyl-quinolinone B => H2O + NADP + (4E)-1-(3,3-dimethyloxiran-2-yl)-3-hydroxy-3-methylhex-4-en-6-yl-quinolinone B (rxn60439)
Consumed in:
- (4E)-1-(3,3-dimethyloxiran-2-yl)-3-hydroxy-3-methylhex-4-en-6-yl-quinolinone B <=> yaequinolone D (rxn57166)
- (4E)-1-(3,3-dimethyloxiran-2-yl)-3-hydroxy-3-methylhex-4-en-6-yl-quinolinone B <=> H2O + (2E,4E)-1-(3,3-dimethyloxiran-2-yl)-3-methylhex-2,4-dien-6-yl-quinolinone B (rxn59676)
- (4E)-1-(3,3-dimethyloxiran-2-yl)-3-hydroxy-3-methylhex-4-en-6-yl-quinolinone B <=> yaequinolone C (rxn60121)